Metabolism of amine-derived hormones

Organism: Homo sapiens
Source: Reactome R-HSA-209776; GO: primary metabolic process (GO:0044238)

Parent pathway: Amino acid and derivative metabolism
Sub-pathways:
- Serotonin and melatonin biosynthesis
- Thyroxine biosynthesis
- Catecholamine biosynthesis

Catecholamines and thyroxine are synthesized from tyrosine, and serotonin and melatonin from tryptophan.
References, PMID: 16942634, 3297964, 10691773

Genes (sub-pathways included) (22): AANAT, ASMT, CAV1, CGA, DBH, DDC, DIO1, DIO2, DIO3, DUOX1, DUOX2, DUOXA1, DUOXA2, IYD, PNMT, SLC5A5, TH, TPH1, TPH2, TPO, TSHB, TXNDC11